SPL2 regulon
Arabidopsis thaliana, ATRM (Arabidopsis Transcriptional Regulatory Map)

Regulator gene: AT5G43270, squamosa promoter binding protein-like 2

Repressed targets (2):
- YUC2 (AT4G13260), Flavin-binding monooxygenase family protein: PMID 18557819
- YUC6 (AT5G25620), Flavin-binding monooxygenase family protein: PMID 18557819
